Enzyme class EC 5.6.1.-: Isomerases > Isomerases altering macromolecular conformation > Enzymes altering polypeptide conformation or assembly

Members:

- EC 5.6.1.1: microtubule-severing ATPase. n ATP + n H2O + a microtubule = n ADP + n phosphate + (n+1) alpha/beta tubulin heterodimers
- EC 5.6.1.2: dynein ATPase. ATP + H2O + a dynein associated with a microtubule at position (n) = ADP + phosphate + a dynein associated with a microtubule at position (n-1, toward the minus end)
- EC 5.6.1.3: plus-end-directed kinesin ATPase. ATP + H2O + a kinesin associated with a microtubule at position (n) = ADP + phosphate a kinesin associated with a microtubule at position (n+1, toward the plus end)
- EC 5.6.1.4: minus-end-directed kinesin ATPase. ATP + H2O + a kinesin associated with a microtubule at position (n) = ADP + phosphate + a kinesin associated with a microtubule at position (n-1, toward the minus end)
- EC 5.6.1.5: proteasome ATPase. ATP + H2O + polypeptide = ADP + phosphate + unfolded polypeptide
- EC 5.6.1.6: channel-conductance-controlling ATPase. ATP + H2O + closed Cl(-) channel = ADP + phosphate + open Cl(-) channel
- EC 5.6.1.7: chaperonin ATPase. ATP + H2O + an unfolded polypeptide = ADP + phosphate + a folded polypeptide
- EC 5.6.1.8: myosin ATPase. ATP + H2O + myosin bound to actin filament at position(n) = ADP + phosphate + myosin bound to actin filament at position(n+1)
- EC 5.6.1.9: (R)-2-hydroxyacyl-CoA dehydratase activating ATPase. 2 ATP + a reduced flavodoxin + an inactive (R)-2-hydroxyacyl-CoA dehydratase + 2 H2O = 2 ADP + 2 phosphate + a flavodoxin semiquinone + an active (R)-2-hydroxyacyl-CoA dehydratase
